Glutathione amide (cpd20937) in ModelSEED biochemistry

formula C10H18N4O5S, charge 0, mass 306.0; SMILES NC(=O)CNC(=O)[C@H](CS)NC(=O)CC[C@H]([NH3+])C(=O)[O-]; InChIKey FBCIXVYKFFJYFT-WDSKDSINSA-N

Synonyms: GASH; L-gamma-Glutamyl-L-cysteinylglycinamide; N-[(4S)-4-azaniumyl-4-carboxylatobutanoyl]-L-cysteinylglycinamide

KEGG C19689; MetaCyc CPD-6401; ChEBI 59895

Consumed in:
- NAD + 2 Glutathione amide <=> NADH + H+ + Glutathione amide disulfide (rxn16405, EC 1.8.1.16)
- H2O2 + 2 Glutathione amide => 2 H2O + Glutathione amide disulfide (rxn16407, EC 1.11.1.17)
- H2S + Glutathione amide => H+ + GASSH (rxn24196)
- H2S + Glutathione amide + Acceptor <=> GASSH + Donor-H2 (rxn45545, EC 1.8.99.-)